Pathway figure: Effect of downregulated citrate synthase on oxidative phosphorylation signaling pathway in HEI-OC1 cells
Paper: Effect of downregulated citrate synthase on oxidative phosphorylation signaling pathway in HEI-OC1 cells. Xiaowen Xu, et al. Proteome Sci. 2022;20:14. PMC9450364, F4
Possible Homo sapiens genes, matched automatically to the figure's text: PON2, ENOPH1, UGDH, SET, NFS1, AKAP13, URM1, DUT, CYLD, CDC23, TK1, PRKACB, CDK5, NDUFA13, NDUFA9, NDUFS7, NDUFB5, NDUFB3, COX4I1, NDUFS3, NDUFA2, NDUFS5, UQCRB
Possible Mus musculus genes, matched automatically to the figure's text: Pon2, Enoph1, Ugdh, Set, Nfs1, Akap13, Apo, Urm1, Dut, Cyld, Cdc23, ac, Eo, Tk1, Prkacb, Cdk5, Ndufa13, Ndufa9, Ndufs7, Ndufb5, Ndufb3, Cox4i1, fc, Ndufs3, Ndufa2, Ndufs5, Uqcrb

Caption: The proteins interactions between differential proteins and KEGG pathways. A The protein-protein interaction (PPI) network obtained from the STING database containing 43 nodes and 150 edges. B The PPI of the largest cluster containing 13 nodes and 88 edges. C The top ten significant KEGG enrichment pathways and the interaction network of the proteins interacting with them. D The legends of the pictures upon. The dots represent genes, red represents up-regulated expression, and green represents down-regulated expression. Rounded rectangles of (C) represent signaling pathways. Blue represents higher significance and yellow represents lower significance. The straight lines represent interactions, the solid lines represent protein-protein interactions, and the dashed lines represent metabolic pathways -- protein-protein interactions
